MNXR95937: L-arabinose transport via proton antiport (periplasm)

Reaction: PMF (MNXM01) [side 1] + aldehydo-L-arabinose (MNXM734859) [side 2] = PMF (MNXM01) [side 2] + aldehydo-L-arabinose (MNXM734859) [side 1]
Mass and charge balanced. Transport between compartments.
Compounds:
- PMF (MNXM01; mnx:PMF), H, charge 1, SMILES [H+]
- aldehydo-L-arabinose (MNXM734859; chebi:6182), C5H10O5, charge 0, SMILES O=C[C@H](O)[C@@H](O)[C@@H](O)CO

The same reaction in each source database:
- BiGG ARBt3ipp (L-arabinose transport via proton antiport (periplasm)): H+ [cytosol] + L-Arabinose [periplasm] = L-Arabinose [cytosol] + H+ [periplasm]
- MetaCyc TRANS-RXN-40 (L-arabinose:proton antiport): L-arabinose [inside] + H+ [outside] <=> H+ [inside] + L-arabinose [outside]
- ModelSEED rxn47949 (L-arabinose:proton antiport): H+ [outside] + L-ARABINOSE [inside] = H+ [inside] + L-ARABINOSE [outside]
